Ccl11 (MGI:MGI:103576)
Organism: Mus musculus
Type: Gene Ontology causal activity model

Annotated activities:
- Ccl11 acts causally upstream of or within mammary duct terminal end bud growth [PMID 10804170]
- Ccl11 acts causally upstream of or within branching involved in mammary gland duct morphogenesis [PMID 10804170]